Pathway: 5,6,7,8-tetrahydromethanopterin biosynthesis
Organism: Methanocaldococcus jannaschii (strain ATCC 43067 / DSM 2661 / JAL-1 / JCM 10045 / NBRC 100440) (Methanococcus jannaschii)

Class: Cofactor biosynthesis

Member: 7,8-dihydropterin-6-methyl-4-(beta-D-ribofuranosyl)-aminobenzene-5'-phosphate synthase, gene MJ0301, UniProt Q57749, EC 2.5.1.105
  4-(beta-D-ribofuranosyl)aminobenzene 5'-phosphate + (7,8-dihydropterin-6-yl)methyl diphosphate = N-[(7,8-dihydropterin-6-yl)methyl]-4-(beta-D-ribofuranosyl)aniline 5'-phosphate + diphosphate [RHEA:35951] PMID:10426953
  Cofactors: Mg(2+)
  Function: Catalyzes the condensation of 6-hydroxymethyl-7,8-dihydropterin pyrophosphate (DHPP) with 4-(beta-D-ribofuranosyl)-aminobenzene-5'-phosphate (beta-RFA-P) to form 7,8-dihydropterin-6-methyl-4-(beta-D-ribofuranosyl)-aminobenzene-5'-phosphate, a precursor in the biosynthesis of 5,6,7,8-tetrahydromethanopterin (H4MPT). To a lesser extent, is able to condense beta-RFA-P with another arylamine, 1-(4-aminophenyl)-1-deoxy-D-ribitol (APDR), to form 7,8-dihydropterin-6-methyl-1-(4-aminophenyl)-1-deoxy-D-ribitol. Dephosphorylated beta-RFA-P is not a substrate.
Member: 7,8-dihydro-6-hydroxymethylpterin dimethyltransferase, gene MJ0619, UniProt Q58036, EC 2.1.1.-
  Cofactors: [4Fe-4S] cluster, S-adenosyl-L-methionine
  Function: Is responsible for the addition of methyl groups at C-7 and C-9 of the pterin ring during methanopterin (MPT) biosynthesis. Catalyzes methylation of 7,8-dihydro-6-hydroxymethylpterin, likely using methylenetetrahydromethanopterin as a methyl group donor, via a radical-based mechanism.
  Evidence for the pathway: curator inference (PMID:25002541)
Member: Beta-ribofuranosylphenol 5'-phosphate synthase, gene MJ1427, UniProt Q58822, EC 2.4.2.54
  5-phospho-alpha-D-ribose 1-diphosphate + 4-hydroxybenzoate + H(+) => 4-(beta-D-ribofuranosyl)phenol 5'-phosphate + CO2 + diphosphate [RHEA:48556] PMID:21634403
  4-aminobenzoate + 5-phospho-alpha-D-ribose 1-diphosphate + H(+) => 4-(beta-D-ribofuranosyl)aminobenzene 5'-phosphate + CO2 + diphosphate [RHEA:35815] PMID:15262968, PMID:21634403
  Cofactors: Mg(2+)
  Function: Catalyzes the condensation of 4-hydroxybenzoate (HB) with 5-phospho-alpha-D-ribose 1-diphosphate (PRPP) to produce beta-ribofuranosylphenol 5'-phosphate (beta-RFH-P) (PubMed:21634403). Also catalyzes the condensation of 4-aminobenzoate (pABA) with PRPP to produce beta-ribofuranosylaminobenzene 5'-phosphate (beta-RFA-P) (PubMed:15262968, PubMed:21634403). Only 4-hydroxybenzoate is known to be biosynthesized by methanogenic archaea, but 4-aminobenzoate can be used as substrate by growing methanogens when it is present in the growth medium (PubMed:21634403).
  Evidence for the pathway: curator inference (PMID:15262968, PMID:21634403)
Member: L-sulfolactate dehydrogenase, gene comC (MJ1425), UniProt Q58820, EC 1.1.1.337
  (2R)-3-sulfolactate + NAD(+) => 3-sulfopyruvate + NADH + H(+) [RHEA:15533] PMID:10850983
  2-oxoglutarate + NADH + H(+) => (S)-2-hydroxyglutarate + NAD(+) [RHEA:57172] PMID:10850983, PMID:11451450
  (S)-malate + NAD(+) = oxaloacetate + NADH + H(+) [RHEA:21432] PMID:10850983, PMID:11451450
  (S)-lactate + NAD(+) = pyruvate + NADH + H(+) [RHEA:23444] PMID:11451450
  a (2S)-2-hydroxycarboxylate + NAD(+) = a 2-oxocarboxylate + NADH + H(+) [RHEA:34555] PMID:10850983, PMID:11451450, PMID:15014443
  Location: Cytoplasm
Member: Dihydromethanopterin reductase (acceptor), gene dmrX (MJ0208), UniProt Q57661, EC 1.5.99.15
  5,6,7,8-tetrahydromethanopterin + A = 7,8-dihydromethanopterin + AH2 [RHEA:42804] PMID:23995635
  Cofactors: [4Fe-4S] cluster
  Evidence for the pathway: curator inference
Member: GTP cyclohydrolase MptA, gene mptA (MJ0775), UniProt Q58185, EC 3.5.4.39
  GTP + H2O = 7,8-dihydroneopterin 2',3'-cyclic phosphate + formate + diphosphate + H(+) [RHEA:25860] PMID:17497938
  Cofactors: Fe(2+)
  Regulation: Inhibited by GTP concentrations greater than 0.3 mM and by 2-amino-5-formylamino-6-ribofuranosylamino-4(3H)-pyrimidinone 5'-phosphate (fapyGMP). Partial inhibition is observed when 2 mM GMP, dGTP, or 7-methyl-GTP was included along with 2 mM GTP.
  Function: Converts GTP to 7,8-dihydro-D-neopterin 2',3'-cyclic phosphate, the first intermediate in the biosynthesis of coenzyme methanopterin. It is also able to utilize a variety of GTP analogs as substrates, including GDP, beta,gamma-methylene-GTP and GTP-[gamma-thio].
Member: Dihydroneopterin 2',3'-cyclic phosphate phosphodiesterase, gene mptB (MJ0837), UniProt Q58247, EC 3.1.4.56
  7,8-dihydroneopterin 2',3'-cyclic phosphate + H2O = 7,8-dihydroneopterin 3'-phosphate + H(+) [RHEA:35799] PMID:19746965
  7,8-dihydroneopterin 2',3'-cyclic phosphate + H2O = 7,8-dihydroneopterin 2'-phosphate + H(+) [RHEA:35803] PMID:19746965
  Cofactors: Fe(2+), Zn(2+)
  Function: Cyclic phosphodiesterase that hydrolyzes the cyclic phosphate of 7,8-dihydroneopterin 2',3'-cyclic phosphate (H2N-cP) and converts it to a mixture of 7,8-dihydroneopterin 2'-phosphate (H2N-2'P) and 7,8-dihydroneopterin 3'-phosphate (H2N-3'P). Is also able to utilize other phosphodiesters as substrates in vitro: hydrolysis of bis-pNPP and pNPPC produces nitrophenyl phosphate, and that of 2',3'-cAMP produces 3'-AMP. ATP, 3',5'-cAMP, GTP, 3',5'-cGMP, and 4',5'-cFMN cannot serve as substrates.
  Evidence for the pathway: experimental (PMID:19746965)
Member: Dihydroneopterin aldolase, gene mptD (MJ0408), UniProt Q57851, EC 4.1.2.25
  7,8-dihydroneopterin = 6-hydroxymethyl-7,8-dihydropterin + glycolaldehyde [RHEA:10540] PMID:22931285, PMID:24982305
  Function: Catalyzes the conversion of 7,8-dihydroneopterin (H2Neo) to 6-hydroxymethyl-7,8-dihydropterin (6-HMD).
  Evidence for the pathway: experimental (PMID:22931285)
Member: 6-hydroxymethyl-7,8-dihydropterin pyrophosphokinase, gene mptE (MJ1634), UniProt Q59028, EC 2.7.6.3
  6-hydroxymethyl-7,8-dihydropterin + ATP = (7,8-dihydropterin-6-yl)methyl diphosphate + AMP + H(+) [RHEA:11412] PMID:22931285
  Cofactors: Mg(2+)
  Evidence for the pathway: experimental (PMID:22931285)
